RHEA:76239: L-tyrosyl-[protein] + L-ascorbate + L-lysyl-[protein] + 2 O2 = glycyl-[protein] + (S)-2-amino-6-oxohexanoyl-[protein] + 4-aminobenzoate + L-dehydroascorbate + 2 H2O + 2 H(+)

Left side:
- L-tyrosyl-[protein]: GENERIC:10136; reactive part L-tyrosine residue (CHEBI:46858)
- L-ascorbate: CHEBI:38290; formula C6H7O6, charge -1; SMILES O=C1O[C@H]([C@@H](O)CO)C([O-])=C1O
- L-lysyl-[protein]: GENERIC:9752; reactive part L-lysine residue (CHEBI:29969)
- 2 x O2 [dioxygen]: CHEBI:15379; formula O2, charge 0; SMILES O=O
Right side:
- glycyl-[protein]: GENERIC:15993; reactive part glycine residue (CHEBI:29947)
- (S)-2-amino-6-oxohexanoyl-[protein]: GENERIC:12448; reactive part (S)-2-amino-6-oxohexanoate residue (CHEBI:131803)
- 4-aminobenzoate: CHEBI:17836; formula C7H6NO2, charge -1; SMILES Nc1ccc(C(=O)[O-])cc1
- L-dehydroascorbate: CHEBI:58539; formula C6H5O6, charge -1; SMILES O=C1O[C-]([C@@H](O)CO)C(=O)C1=O
- 2 x H2O [water]: CHEBI:15377; formula H2O, charge 0; SMILES O
- 2 x H(+) [hydron]: CHEBI:15378; formula H, charge 1; SMILES [H+]
Reaction SMILES (left to right): *N[C@@H](CC1=CC=C(O)C=C1)C(*)=O.[H][C@]1([C@@H](O)CO)OC(=O)C(O)=C1[O-].*N[C@@H](CCCC[NH3+])C(*)=O.O=O.O=O>>*NCC(*)=O.*N[C@@H](CCCC([H])=O)C(*)=O.NC1=CC=C(C(=O)[O-])C=C1.O=C1O[C-]([C@@H](O)CO)C(=O)C1=O.[H]O[H].[H]O[H].[H+].[H+]
Status: approved, chemically balanced.
Cross-references: MetaCyc RXN-22468

Enzymes curated in Swiss-Prot (4 proteins, 4 organisms):
- Chlamydia trachomatis serovar D (strain ATCC VR-885 / DSM 19411 / UW-3/Cx): CT_610, 4-aminobenzoate synthase (O84616; physiological direction left-to-right; experimental; PMID:37936269, PMID:32967910, PMID:36122239, PMID:36647787)
- Chlamydia muridarum (strain MoPn / Nigg): TC_0900, 4-aminobenzoate synthase (Q9PJC9; physiological direction left-to-right; by similarity)
- Chlamydia pneumoniae (Chlamydophila pneumoniae): CPn_0761, 4-aminobenzoate synthase (Q9Z7E5; physiological direction left-to-right; by similarity)
- Nitrosomonas europaea (strain ATCC 19718 / CIP 103999 / KCTC 2705 / NBRC 14298): NE1434, 4-aminobenzoate synthase (Q82UP8; physiological direction left-to-right; by similarity)

Literature: PMID:37936269, PMID:32967910, PMID:36647787, PMID:36122239
